The Collagen Secretory Protein, Mia3 (Mia3) Family (TC 9.B.113)
============================================================

Transporter Classification Database family. Class 9: Incompletely Characterized Transport Systems; subclass 9.B: Putative transport proteins. 4 transport systems.

9.B.113.1.1  The endoplasmic reticulum (ER) membrane melanoma inhibitory activity, member3 (Mia 3; TANGO1) (1930 aas; 3 TMSs), one N-terminal and two together near the C-terminus. It is required for collagen and protein secretion in mice (Wilson et al., 2011; Ishikawa et al. 2016). (It resembles 1.I.1.1.1 with the latter showing many repeats that are homologous to residues 1230-1630 in Mia3).
  Example: Mia3 of Mus musculus (Q8BI84) [Animals]
  Substrates: protein, Collagen
  Protein: Mia3 (Q8BI84) - Transport and Golgi organization protein 1 homolog - Mus musculus (Mouse) - 3 TMS - Endoplasmic reticulum membrane / Single-pass type I membrane protein
  PMIDs: 16141072, 19468303, 15489334, 15183315, 17203969, 17242355, 19367708, 19131326
  Pfam: PF07653

9.B.113.1.2  Transport and golgic organization protein 1, Mia1 or TANGO1, of 1907 aas and 3 potential TMSs, one N-terminal and two closely positioned at about residue 1200. It plays a role in the transport of cargos that are too large to fit into COPII-coated vesicles and require specific mechanisms to be incorporated into membrane-bound carriers and exported from the endoplasmic reticulum (ER). This protein is required for collagen VII (COL7A1) secretion by loading COL7A1 into transport carriers. It may participate in cargo loading of COL7A1 at ER exit sites by binding to COPII coat subunits Sec23/24 and guiding SH3-bound COL7A1 into a growing carrier. It does not play a role in global protein secretion and is apparently specific to COL7A1 cargo loading. It is required for the secretion of lipoproteins by participating in their export from the ER (Santos et al. 2016). It is localised at ER exit sites, where it binds bulky cargo within the ER lumen and recruits membranes from the ER Golgi intermediate compartment to create an exit route for their export. Lekszas et al. 2020 reported the first TANGO1-associated syndrome in humans. A synonymous substitution results in exon eight skipping, ultimately leading to a truncated TANGO1 protein,and it causes disease that involves severe dentinogenesis imperfecta, short stature, various skeletal abnormalities, insulin-dependent diabetes mellitus, sensorineural hearing loss, and mild intellectual disability. Functional studies revealed that the corresponding truncated TANGO1 protein is dispersed in the ER, and its expression in cells with intact endogenous TANGO1 impairs cellular collagen I secretion (Lekszas et al. 2020).
  Example: Mia1 of Homo sapiens
  Substrates: protein, lipoprotein, Collagen
  Protein: MIA3 (Q5JRA6) - Transport and Golgi organization protein 1 homolog - Homo sapiens (Human) - 2 TMS - Endoplasmic reticulum membrane / Single-pass membrane protein
  Structures: 5KYN, 5KYU, 5KYW

9.B.113.1.3  Transport and Golgi organization protein, TANGO, of 1430 aas and probably 3 TMSs, one N-terminal and two in the middle of the protein. It is required for protein secretion (Bard et al. 2006) and may participate in cargo loading by binding to COPII coat subunits and guiding SH3-bound proteins into a growing carrier (Bard et al. 2006). At basal transitional ER sites in follicle epithelial cells, it mediates the exit of basal membrane proteins such as Vkg, LanB1 and Trol, from the endoplasmic reticulum (ER) to basal Golgi clusters (Lerner et al. 2013). Homologues may exist in all eukaryotes and function in similar capacities (Elliott et al. 2020; Saito and Maeda 2019).
  Example: TANGO of Drosophila melanogaster
  Substrates: protein
  Protein: Tango1 (Q9VMA7) - Transport and Golgi organization protein 1 - Drosophila melanogaster (Fruit fly) - 1 TMS - Golgi apparatus membrane / Single-pass type I membrane protein

9.B.113.1.4  Mia2 or cTAGE5 of 1412 aas and 3 TMSs, one N-terminal and two closely together in the middle of the protein. It plays a role in the transport of cargos that are too large to fit into COPII-coated vesicles and require specific mechanisms to be incorporated into membrane-bound carriers and exported from the endoplasmic reticulum (Santos et al. 2016).
  Example: Mia2 of Homo sapiens
  Protein: MIA2 (Q96PC5) - Melanoma inhibitory activity protein 2 - Homo sapiens (Human) - 1 TMS - Endoplasmic reticulum membrane / Single-pass membrane protein